4-hydroxybenzoate 3-monooxygenase [NAD(P)H]
KEGG ortholog K29129
Symbol: PHHA
EC: 1.14.13.33
